WNT2B (Homo sapiens): relations recorded in Comparative Toxicogenomics Database
Pathway Commons computed the links between genes from records about chemicals. Many just mean that two genes share a chemical or a treatment in the cited papers.

WNT2B has its expression controlled by NOG [PMID 27188386].
WNT2B is affected by 2,2',4,4'-Tetrabromodiphenyl ether [PMID 31326446]; 2,2',5,5'-tetrachlorobiphenyl [PMID 36804509]; 2,3,7,8-tetrachlorodibenzodioxine [PMID 33387578, 36370075]; 3,3',5,5'-tetrabromobisphenol A [PMID 31326446]; 4,4'-sulfonyldiphenol [PMID 27685785]; Arsenic [PMID 25304211]; BKM120 [PMID 36139627]; S-(1,2-dichlorovinyl)-L-cysteine [PMID 33725128]; Tetrachlorobisphenol A [PMID 31326446]; aflatoxin B1 [PMID 27153756, 32234424]; atrazine [PMID 18585445]; benzo[a]pyrene [PMID 32234424]; bis(2-ethylhexyl) phthalate [PMID 31163220]; decabromodiphenyl ether [PMID 31326446]; deguelin [PMID 19861542]; diethylstilbestrol [PMID 19371625]; dorsomorphin [PMID 27188386]; entinostat [PMID 27188386]; gold molecular entity [PMID 34973136]; methylmercury chloride [PMID 28001369]; nickel atom [PMID 19130878, 25583101]; niclosamide [PMID 22576131]; paracetamol [PMID 26690555, 33387578]; phenylmercury acetate [PMID 26272509, 27188386]; propanal [PMID 26079696].
WNT2B is affected by sotorasib [PMID 36139627]; trametinib [PMID 36139627]; trichostatin A [PMID 24935251]; valproic acid [PMID 23179753, 23527032, 25192806, 25979313, 27188386, 28001369].